Pitpnc1 (MGI:MGI:1919045)
Organism: Mus musculus
Type: Gene Ontology causal activity model

Annotated activities:
- Pitpnc1 acts causally upstream of or within phosphatidylinositol metabolic process [GO_REF:0000008]
- Pitpnc1 has phosphatidylinositol transfer activity [GO_REF:0000008]
Other statements:
- Pitpnc1 (located in cytoplasm) [GO_REF:0000008]